RHEA:55048: (3E,5Z)-dodecadienoyl-CoA + H2O = (3E,5Z)-dodecadienoate + CoA + H(+)

Left side:
- (3E,5Z)-dodecadienoyl-CoA [(3E,5Z)-dodecadienoyl-CoA(4−)]: CHEBI:138558; formula C33H50N7O17P3S, charge -4; SMILES CCCCCC/C=C\C=C\CC(=O)SCCNC(=O)CCNC(=O)[C@H](O)C(C)(C)COP(=O)([O-])OP(=O)([O-])OC[C@H]1O[C@@H](n2cnc3c(N)ncnc32)[C@H](O)[C@@H]1OP(=O)([O-])[O-]
- H2O [water]: CHEBI:15377; formula H2O, charge 0; SMILES O
Right side:
- (3E,5Z)-dodecadienoate: CHEBI:138569; formula C12H19O2, charge -1; SMILES CCCCCC/C=C\C=C\CC(=O)[O-]
- CoA [coenzyme A(4−)]: CHEBI:57287; formula C21H32N7O16P3S, charge -4; SMILES CC(C)(COP(=O)([O-])OP(=O)([O-])OC[C@H]1O[C@@H](n2cnc3c(N)ncnc32)[C@H](O)[C@@H]1OP(=O)([O-])[O-])[C@@H](O)C(=O)NCCC(=O)NCCS
- H(+) [hydron]: CHEBI:15378; formula H, charge 1; SMILES [H+]
Reaction SMILES (left to right): CCCCCC/C=C\C=C\CC(=O)SCCNC(=O)CCNC(=O)[C@H](O)C(C)(C)COP(=O)([O-])OP(=O)([O-])OC[C@H]1O[C@@H](N2C=NC3=C2N=CN=C3N)[C@H](O)[C@@H]1OP(=O)([O-])[O-].[H]O[H]>>CCCCCC/C=C\C=C\CC(=O)[O-].CC(C)(COP(=O)([O-])OP(=O)([O-])OC[C@H]1O[C@@H](N2C=NC3=C2N=CN=C3N)[C@H](O)[C@@H]1OP(=O)([O-])[O-])[C@@H](O)C(=O)NCCC(=O)NCCS.[H+]
Status: approved, chemically balanced.
Gene Ontology function: GO:0052815 medium-chain fatty acyl-CoA hydrolase activity
Specific form of: a medium-chain fatty acyl-CoA + H2O = a medium-chain fatty acid + CoA + H(+) (RHEA:68184)

Enzymes curated in Swiss-Prot (1 proteins, 1 organisms):
- Escherichia coli (strain K12): fadM, Long-chain acyl-CoA thioesterase FadM (P77712; physiological direction left-to-right; experimental; PMID:18576672)

Literature: PMID:18576672
